Pathway figure: The steroidogenic pathway
Paper: Leydig cells: formation, function, and regulation. Barry R Zirkin, et al. Biol Reprod. 2018 Jul;99(1):101-111. PMC6044347, F2
Text mining of the figure suggests these Homo sapiens genes: LDLR, CYP11A1, CYP17A1, CYP19A1

Caption: The steroidogenic pathway. In Leydig cells, androgens are derived from cholesterol. Cholesterol is from de novo synthesis, lipoproteins, lipid droplets, or plasma membrane. Lipoproteins, LDL (through the LDL-receptor pathway), HDL (through the SR-BI pathway), and lipid droplets contain esterified cholesterol (yellow) that can be used in steroidogenesis after de-esterification (green). Cholesterol is imported into mitochondria through a large protein complex, the transduceosome, composed of mitochondrial and cytosolic proteins. Cholesterol reaches CYP11A1 in the inner mitochondrial membrane where it is metabolized to pregnenolone. Pregnenolone is converted by 3β-HSD located at the mitochondria and endoplasmic reticulum. Subsequent metabolism to androgen and its metabolites is by Leydig cell species-specific expression of CYPs and HSD.
